Relations of Homo sapiens PCP4 in Comparative Toxicogenomics Database, through Pathway Commons

PCP4 is affected by 17beta-estradiol [PMID 16474171, 19167446, 19619570, 25321415]; 2,3,7,8-tetrachlorodibenzodioxine [PMID 19619570]; Resveratrol [PMID 19167446]; Selenium [PMID 19244175]; Zinc deficiency [PMID 18356318, 19111725]; aflatoxin B1 [PMID 27153756]; bisphenol A [PMID 16474171, 30816183, 31601247, 32528016, 34947998]; coumestrol [PMID 19167446]; fulvestrant [PMID 31601247]; genistein [PMID 16474171]; nickel atom [PMID 24768652, 25583101]; polychlorobiphenyl [PMID 16474171]; potassium dichromate [PMID 11678601]; rotenone [PMID 29955902]; sodium arsenite [PMID 28589171]; sunitinib [PMID 31533062]; thimerosal [PMID 27188386]; triclosan [PMID 30510588]; valproic acid [PMID 23179753, 23665938, 24935251, 25979313, 27188386, 28001369].